beta-cembratriene-ol (cpd33146) in ModelSEED biochemistry

formula C20H34O, charge 0, mass 290.488; SMILES C/C1=C\CC[C@@](C)(O)/C=C/[C@H](C(C)C)CC/C(C)=C/CC1; InChIKey YAPXSYXFLHDPCK-NANKYBSHSA-N

MetaCyc CPD-18855

Formed in:
- H2O + Geranylgeranyl diphosphate => PPi + beta-cembratriene-ol (rxn58940)
Consumed in:
- O2 + H+ + NADH-P-OR-NOP + beta-cembratriene-ol <=> H2O + NAD-P-OR-NOP + 2,7,11-cembratriene-4,6-diol, beta-isomer (rxn60682)